Left side:
- O-succinyl-L-homoserine [O-succinyl-L-homoserinate(1−)]: CHEBI:57661; formula C8H12NO6, charge -1; SMILES [NH3+][C@@H](CCOC(=O)CCC(=O)[O-])C(=O)[O-]
- hydrogen sulfide [hydrosulfide]: CHEBI:29919; formula HS, charge -1; SMILES [SH-]
Right side:
- L-homocysteine [L-homocysteine zwitterion]: CHEBI:58199; formula C4H9NO2S, charge 0; SMILES [NH3+][C@@H](CCS)C(=O)[O-]
- succinate [succinate(2−)]: CHEBI:30031; formula C4H4O4, charge -2; SMILES O=C([O-])CCC(=O)[O-]
Reaction SMILES (left to right): [NH3+][C@@H](CCOC(=O)CCC(=O)[O-])C(=O)[O-].[H][S-]>>[NH3+][C@@H](CCS)C(=O)[O-].O=C([O-])CCC(=O)[O-]
Status: approved, chemically balanced.

Enzymes curated in Swiss-Prot (3 proteins, 3 organisms):
- Pseudomonas aeruginosa (strain ATCC 15692 / DSM 22644 / CIP 104116 / JCM 14847 / LMG 12228 / 1C / PRS 101 / PAO1): metZ, O-succinylhomoserine sulfhydrylase (P55218; experimental; PMID:7704274)
- Mycobacterium tuberculosis (strain ATCC 25618 / H37Rv): metZ, O-succinylhomoserine sulfhydrylase (P9WGB5; by sequence model)
- Mycobacterium tuberculosis (strain CDC 1551 / Oshkosh): metZ, O-succinylhomoserine sulfhydrylase (P9WGB4; by sequence model)

Literature: PMID:7704274

These participants make up RHEA:27826: O-succinyl-L-homoserine + hydrogen sulfide = L-homocysteine + succinate
Cross-references: KEGG R01288; MetaCyc RXN-9384
